MNXR115565: ABC-type vitamin B12 transporter

Reaction: H(+) (MNXM1) [side 1] + ADP (MNXM40333) [side 1] + a Coalpha-[alpha-(5,6-dimethylbenzimidazolyl)]-cobamide (MNXM736802) [side 1] + phosphate (MNXM9) [side 1] = ATP (MNXM3) [side 1] + a Coalpha-[alpha-(5,6-dimethylbenzimidazolyl)]-cobamide (MNXM736802) [side 2] + H2O (WATER) [side 1]
Mass and charge balanced. Transport between compartments.
EC numbers: 7.6.2.8 (ABC-type vitamin B12 transporter)

The same reaction in each source database:
- MetaCyc 3.6.3.33-RXN: a Coalpha-[alpha-(5,6-dimethylbenzimidazolyl)]-cobamide [outside] + H2O [inside] + ATP [inside] => a Coalpha-[alpha-(5,6-dimethylbenzimidazolyl)]-cobamide [inside] + phosphate [inside] + ADP [inside]
